MNXR95556: Agmatine transport from cytosol to the mitochondria

Reaction: agmatine [side 1] = agmatine [side 2]
Mass and charge balanced. Transport between compartments.

The same reaction in each source database:
- BiGG AGMt_m (Agmatine transport from cytosol to the mitochondria): Agmatine [mitochondrion] = Agmatine [cytosol]
- BiGG AGMtex (Agmatine transport via diffusion (extracellular to periplasm)): Agmatine [periplasm] = Agmatine [extracellular]
- BiGG AGRMte (Transport of Agmatinium into Extracellular Space): Agmatine [extracellular] = Agmatine [cytosol]
- BiGG EX_agm_e (Agmatine exchange): Agmatine [model boundary] = Agmatine [extracellular]
- Rhea 72131: agmatine(out) = agmatine(in)
- ModelSEED rxn08082 (agmatine transport via diffusion (extracellular to periplasm); AGMtex; agmatine transport via diffusion): Agmatine [inside] = Agmatine [outside]
- ModelSEED rxn33494 (TR_met114_c_m; agmatine transport via diffusion): Agmatine [inside] = Agmatine [outside]
- VMH AGRMte: agmatinium(2+) [cytosol] => agmatinium(2+) [extracellular]
- VMH AGRMtm: agmatinium(2+) [mitochondrion] => agmatinium(2+) [cytosol]
